The new biosynthetic pathway to papaverine in poppy plants
The biosynthesis of papaverine proceeds via (S)-reticuline. Xu Han, et al. Phytochemistry. ;71(11-12):1305-1312. PMC2900451, F5

The new biosynthetic pathway to papaverine in poppy plants. Shown in bold is the common pathway leading to both papaverine and thebaine.
